EC 2.7.3.2: creatine kinase (BRENDA) (part 1 of 9)
Reaction: ATP + Creatine = ADP + phosphocreatine
Class: Transferases > Transferring phosphorus-containing groups > Phosphotransferases with a nitrogenous group as acceptor
Synonyms: adenosine triphosphate-creatine transphosphorylase, ATP-creatine transphosphorylase, ATP: creatine N-phosphotransferase, ATP:creatine phosphotransferase, BB-CK, BB-type creatine kinase, brain creatine kinase, brain type creatine kinase, brain-type creatine kinase, CK, CK-B, CK-BB, CK-MB, CK-MM, CKM, CKMiMi, creatine kinase, creatine N-phosphotransferase, creatine phosphokinase, creatine phosphotransferase, creatinine kinase, hBBCK, hMMCK, kinase, creatine (phosphorylating), MB-CK, MCK, Mi-CK, MiMi-CK, mit-CK, mitochondrial creatine kinase, MM-CK, MM-type creatine kinase, More, MtCK, muscle creatine kinase, muscle-type creatine kinase, phosphocreatine kinase, plasma creatine kinase, recombinant human brain-type creatine kinase, rHBCK, sMiCK, uMiCK, zMMCK
KEGG pathways: Arginine and proline metabolism
MetaCyc pathways: creatine phosphate biosynthesis

Protein in Homo sapiens: studied in [Wyss 1992, Vaidya 1984, Grace 1983, Blum 1983, Gerhardt 1983, Roberts 1982, Keutel 1972, Schneider 1988, Walterscheid-Muller 1997, Schlattner 2000, Kanemitsu 2000, Mourad-Terzian 2000, Eder 2000, Tang 1999, Hahn 2003, Barschak 2006, Buerklen 2007, Gruberg 2008, Bong 2008, Illa 2007, Vissing 2008, Lue 2010, Fan 2013, Arnold 2012, Gao 2010a]; studied in [Gao 2010b, Yang 2010, Banihani 2020, Clarke 2019]; three isoforms [Witteveen 1974]; CKB (P12277) [Novak 2004]; 4 isozymes encoded by 4 different genes: 2 cytosolic isozymes, a muscle-type MM-CK and a brain-type BB-CK or a heterodimer MB-CK, and 2 mitochondrial isozymes, a ubiquitous MiU-CK and a sarcomeric MiS-CK [McLeish 2005]; 2 typical mitochondrial enzyme types, the sarcomeric and the ubiquitous, encoded by 2 different genes [Kanemitsu 2003]; CKMT1A (P12532) (computational approach to study the contribution of side chain residues to the very low pKa value of active site cysteine) [Wang 2006a]; patients with Alzheimers disease [Eliuk 2007]; acute myocardial infarction patient [Feng 2007]; expression in Escherichia coli [Wang 2006b]; CKM (P06732), CKB (P12277) [Lenz 2007]; CKB (P12277) (gene Ckb) [Lin 2013]; CKM (P06732) [Feng 2013, Horjus 2014, Cheng 2020, Wu 2018]; B2R892, CKM (P06732), CKB (P12277) [Zou 2017]
Reaction and mechanism in Homo sapiens: ATP + creatine = ADP + phosphocreatine (mitochondrial enzymes, mechanism, overview) [Wyss 1992]; ATP + creatine = ADP + phosphocreatine (catalytic mechanism and substrate binding involving 2 flexible loops and a specificity pocket formed by Ile69 and Val325 determining substrate specificity, active site structure) [Novak 2004]; ATP + creatine = ADP + phosphocreatine (catalytic cysteine, the enzyme follows a random or an ordered bimolecular mechanism dependent on pH, direct phosphoryl transfer, no phosphorylated intermediate, overview) [McLeish 2005]
Natural substrates and products in Homo sapiens: ATP + creatine <=> ADP + phosphocreatine (physiological roles: 1. buffering of ADP/ATP ratio, 2. transport of high-energy phosphates from sites of ATP production to sites of ATP consumption) [Wyss 1992]; ATP + creatine <=> ADP + phosphocreatine [Novak 2004, Kanemitsu 2003, Lin 2013, Feng 2013, Horjus 2014, Zou 2017, Wu 2018, Clarke 2019]; ATP + creatine <=> ADP + phosphocreatine (key enzyme in energy homeostasis) [McLeish 2005]; probable enzyme evolution, overview [McLeish 2005]; ATP + creatine -> ADP + creatine phosphate [Gao 2010b]; using a yeast two-hybrid screening to search for molecules that interact with NCX1 (sodium-calcium exchanger) it is shown that sarcomeric mitochondrial creatine kinase (sMiCK) interacts with NCX1IL. In addition to sMiCK, cytoplasmic muscle-type CK (CKM) is also able to interact with NCX1 in mammalian cells [Yang 2010]; ATP + creatine -> ADP + phosphocreatine [Banihani 2020, Zou 2017, Cheng 2020, Wu 2018]; ADP + phosphocreatine <=> ATP + creatine [Zou 2017, Clarke 2019]
Substrates and products in Homo sapiens: ATP + creatine <=> ADP + creatine phosphate [Wyss 1992, Gerhardt 1983, Roberts 1982]; ATP + creatine -> ADP + creatine phosphate [Vaidya 1984, Grace 1983, Witteveen 1974, Keutel 1972, Wang 2006b, Lue 2010]; ADP + phosphocreatine <=> ATP + creatine [Blum 1983]; ATP + creatine <=> ADP + creatine phosphate (ATP required as MgATP2-; product: in the reverse direction ADP can be replaced by IDP with 18% efficiency, ADP cannot be replaced by GDP, CDP, UDP, dTDP) [Blum 1983]; ATP + creatine <=> ADP + phosphocreatine [Blum 1983]; ATP + cyclocreatine -> ADP + phospho-cyclocreatine (i.e. 1-carboxymethyl-2-iminoimidazolidine) [Novak 2004, McLeish 2005]; ATP + glycocyamine -> ADP + glycocyamine phosphate (very low activity) [Novak 2004, McLeish 2005]; ATP + N-ethylglycocyamine -> ADP + N-ethylglycocyamine phosphate [Novak 2004, McLeish 2005]; ATP + creatine <=> ADP + phosphocreatine (the reaction equilibrium lies towards ATP production) [McLeish 2005]; substrate binding structure, arginine residues R130, R132, R236, R292, and R320 form a nucleotide phosphate bindig pocket, reaction equilibrium is highly influenced by pH and Mg2+ concentration, substrate specificity of isozymes [McLeish 2005]; ATP + creatine -> ADP + phosphocreatine [Feng 2007, Gao 2010a]; ATP + creatine -> ADP + phosphocreatine (the brain-type cytosolic isoform of creatine kinase, which is found mainly in the brain and retina, is a key enzyme in brain energy metabolism, because high-energy phosphates are transfered through the creatine kinase/phosphocreatine shuttle system) [Bong 2008]; ADP + phosphocreatine -> ATP + creatine [Fan 2013]
Cofactors in Homo sapiens: MgADP- [Novak 2004]; MgATP2- [Novak 2004]; ADP [McLeish 2005, Lin 2013, Horjus 2014]; ATP [McLeish 2005, Kanemitsu 2003, Lue 2010, Lin 2013, Feng 2013, Horjus 2014, Banihani 2020, Zou 2017, Wu 2018, Clarke 2019]
Metals and ions in Homo sapiens: Mg2+ (required as MgATP) [Blum 1983]; Mg2+ [Gerhardt 1983, Novak 2004]; Mn2+ (required) [Gerhardt 1983]; Mg2+ (binding structure) [McLeish 2005]; NaCl (prevents aggregation of the enzyme during recombinant expression in Escherichia coli) [Hahn 2003]; Mg2+ (required) [Lin 2013, Feng 2013, Horjus 2014, Clarke 2019]
Activators (+) in Homo sapiens: increase of enzymatic activity post-exercise [Vissing 2008]; 20(R)-protopanaxadiol (23.5% increase of activity at 0.02 mM) [Cheng 2020]; 20(S)-protopanaxadiol (best activator of isoform CK-MM, 54.3% increase of activity at 0.04 mM) [Cheng 2020]; 20(S)-protopanaxatriol (32.2% increase of activity at 0.02 mM) [Cheng 2020]; 24-carboxy-protopanaxadiol (17.3% increase of activity at 0.005 mM) [Cheng 2020]; 25-hydroxy-protopanaxadiol (23.5% increase of activity at 0.02 mM) [Cheng 2020]; ginsenoside Rh2 (3.5% increase of activity at 0.04 mM) [Cheng 2020]; not influenced by panaxatriol, ocotillol, ginsenoside Rg1, and ginsenoside Rd [Cheng 2020]; panaxadiol (15.4% increase of activity at 0.08 mM) [Cheng 2020]
Inhibitors (-) in Homo sapiens: Bis-Tris [Gerhardt 1983]; Br- [Gerhardt 1983]; Ca2+ [Gerhardt 1983]; Cl- [Gerhardt 1983]; Cu2+ [Gerhardt 1983]; F- [Gerhardt 1983]; Fe3+ [Gerhardt 1983]; I- [Gerhardt 1983]; imidazole [Gerhardt 1983]; MOPS buffer (i.e. 3-(N-morpholino)propane sulfonate) [Gerhardt 1983]; NO2- [Gerhardt 1983]; Pipes buffer (i.e. 1,4-piperazine diethanesulfonic acid) [Gerhardt 1983]; SO32- [Gerhardt 1983]; SO42- [Gerhardt 1983]; Tris [Gerhardt 1983]; formate (mimics the phosphoryl group in the transition state) [McLeish 2005]; iodoacetamide (substrates can protect against alkylation) [McLeish 2005]; nitrate (mimics the phosphoryl group in the transition state) [McLeish 2005]; nitrite (mimics the phosphoryl group in the transition state) [McLeish 2005]; phosphate (competitive against ATP and phosphocreatine, noncompetitive against ADP and creatine) [McLeish 2005]; sulfate (competitive against ATP and phosphocreatine, noncompetitive against ADP and creatine) [McLeish 2005]; transition state analogue complex (consists of creatine, MgADP, and planar ions such as nitrate, nitrite, and formate, binding structure) [McLeish 2005]; iodoacetamide (70.9% inhibition of the atypical ubiquitous mitochondrial enzyme, 74.6% inhibition of the typical ubiquitous mitochondrial enzyme) [Kanemitsu 2003]; 4-hydroxy-2-nonenal (dose-dependent inhibition of creatine kinase, inhibition correlates with 4-hydroxy-2-nonenal adduct formation on specific amino acid residues including the active site residues H66, H191, C283, and H296) [Eliuk 2007]; ethylmalonic acid (accumulation in patients affected by short-chain acyl-CoA dehydrogenase deficiency and other diseases. Ethylmalonic acid inhibits the activity of respiratory chain complexes and also inhibits creatine kinase at concentrations o 1 mM and 5 mM) [Barschak 2006]; SDS (strongly inhibits the CK-BB activity in a noncompetitive manner, although almost all the activity is eliminated by SDS CK-BB is never completely inactivated (4% to 5% activity is still sustained), regardless of increased incubation time or SDS concentration) [Lue 2010]; guanidinium hydrochloride (0.1-3.0 M, under both conditions, the tag-free enzyme shows the lowest degree of aggregation, followed by His-tagged CK, and Fc-III-tagged CK has the highest degree of aggregation) [Feng 2013]; lansoprazole at 0.003 mg/ml does not alter DNA integrity of human spermatozoa or activity of seminal creatine kinase after 1 h incubation period; there is no significant change in the activity of seminal creatine kinase by the effect of lansoprazole (0.003 mg/ml, 1 h incubation) [Banihani 2020]
Inhibitors (-) in Homo sapiens: jujubogenin (16.9% inhibition at 0.005 mM) [Cheng 2020]
Ki in Homo sapiens: 1.22 mM for SDS (in 5 mM glycine-NaOH (pH 9.0), at 25°C) [Lue 2010]
KM in Homo sapiens: overview [Wyss 1992]; 0.15 mM for ADP (ADP in form of MgADP-) [Blum 1983]; 1.7 mM for ATP (ATP in form of MgATP2-) [Blum 1983]; 3 mM for creatine phosphate [Blum 1983]; 8 mM for Creatine [Blum 1983]; kinetics [Witteveen 1974, Schneider 1988]; 0.11 mM for ATP (25°C, pH 8.0, ubiquitous mitochondrial isoform) [Schlattner 2000]; 0.68 mM for ATP (25°C, pH 8.0, sarcomeric mitochondrial isoform) [Schlattner 2000]; 1.01 mM for Creatine (25°C, pH 8.0, ubiquitous mitochondrial isoform) [Schlattner 2000]; 7.31 mM for Creatine (25°C, pH 8.0, sarcomeric mitochondrial isoform) [Schlattner 2000]; 1.07 mM for creatine phosphate (37°C, ubiquitous isoform) [Kanemitsu 2000]; 1.19 mM for creatine phosphate (37°C, sarcomeric isoform) [Kanemitsu 2000]; kinetics, recombinant wild-type and mutant enzymes [Novak 2004]; 0.22 mM for ATP (pH 9.0, 30°C, recombinant wild-type enzyme, with substrate creatine) [Novak 2004]; 0.22 mM for ATP (ATP in form of MgATP2-) [Novak 2004]; 0.29 mM for ATP (pH 9.0, 30°C, recombinant wild-type enzyme, with substrate cyclocreatine) [Novak 2004]; 0.29 mM for ATP (ATP in form of MgATP2-) [Novak 2004]; 0.62 mM for ATP (pH 9.0, 30°C, recombinant wild-type enzyme, with substrate N-ethylglycocyamine) [Novak 2004]; 0.62 mM for ATP (ATP in form of MgATP2-) [Novak 2004]; kinetic mechanism, the enzyme shows negative cooperativity and nonidentical active sites [McLeish 2005]; 0.03 mM for ADP (pH 7.0, muscle-type cytosolic isozyme) [McLeish 2005]; 0.04 mM for ADP (pH 7.0, brain-type cytosolic isozyme) [McLeish 2005]; 0.11 mM for ATP (pH 8.0, ubiquitous mitochondrial isozyme) [McLeish 2005]; 0.13 mM for ADP (pH 7.0, ubiquitous mitochondrial isozyme) [McLeish 2005]; 0.15 mM for ADP (pH 7.0, ubiquitous mitochondrial isozyme) [McLeish 2005]; 0.51 mM for phosphocreatine (pH 7.0, brain-type cytosolic isozyme) [McLeish 2005]; 0.55 mM for phosphocreatine (pH 7.0, ubiquitous mitochondrial isozyme) [McLeish 2005]; 0.68 mM for ATP (pH 8.0, ubiquitous mitochondrial isozyme) [McLeish 2005]; 0.81 mM for ATP (pH 9.0, brain-type cytosolic isozyme) [McLeish 2005]; 0.89 mM for ATP (pH 9.0, muscle-type cytosolic isozyme) [McLeish 2005]; 1.01 mM for Creatine (pH 8.0, ubiquitous mitochondrial isozyme) [McLeish 2005]; 1.16 mM for phosphocreatine (pH 7.0, ubiquitous mitochondrial isozyme) [McLeish 2005]; 1.33 mM for phosphocreatine (pH 7.0, muscle-type cytosolic isozyme) [McLeish 2005]; 4.9 mM for Creatine (pH 9.0, brain-type cytosolic isozyme) [McLeish 2005]; 7.31 mM for Creatine (pH 8.0, ubiquitous mitochondrial isozyme) [McLeish 2005]
KM in Homo sapiens: 9.5 mM for Creatine (pH 9.0, muscle-type cytosolic isozyme) [McLeish 2005]; 0.69 mM for Creatine (37°C, atypical ubiquitous mitochondrial enzyme) [Kanemitsu 2003]; 0.74 mM for Creatine (37°C, typical ubiquitous mitochondrial enzyme) [Kanemitsu 2003]; 0.46 mM for ATP (wild-type enzyme) [Feng 2007]; 0.46 mM for ATP (wild-type) [Feng 2007]; 2.2 mM for ATP (mutant D54G) [Feng 2007]; 2.2 mM for ATP (mutant enzyme D54G) [Feng 2007]; 9.6 mM for Creatine (wild-type enzyme) [Feng 2007]; 9.6 mM for Creatine (wild-type) [Feng 2007]; 34 mM for Creatine (mutant D54G) [Feng 2007]; 34 mM for Creatine (mutant enzyme D54G) [Feng 2007]; 0.34 mM for ATP (isoform III isolated after expression in Escherichia coli, pH 8.0, 30°C) [Wang 2006b]; 0.36 mM for ATP (isoform II isolated after expression in Escherichia coli, pH 8.0, 30°C) [Wang 2006b]; 0.4 mM for ATP (wild-type and isoform I isolated after expression in Escherichia coli, pH 8.0, 30°C) [Wang 2006b]; 0.43 mM for ATP (isoform IV isolated after expression in Escherichia coli, pH 8.0, 30°C) [Wang 2006b]; 2-3 mM for Creatine (isoform I isolated after expression in Escherichia coli, pH 8.0, 30°C) [Wang 2006b]; 19 mM for Creatine (isoform II isolated after expression in Escherichia coli, pH 8.0, 30°C) [Wang 2006b]; 20 mM for Creatine (isoform III isolated after expression in Escherichia coli, pH 8.0, 30°C) [Wang 2006b]; 21 mM for Creatine (wild-type and isoform IV isolated after expression in Escherichia coli, pH 8.0, 30°C) [Wang 2006b]; 0.3 mM for ATP (hybrid form consisting of muscle and brain creatine kinase isoforms, pH and temperature not specified in the publication) [Gao 2010a]; 0.35 mM for ATP (wild-type hBBCK, pH and temperature not specified in the publication) [Gao 2010a]; 0.44 mM for ATP (wild-type hMMCK, pH and temperature not specified in the publication) [Gao 2010a]; 3.9 mM for Creatine (wild-type hBBCK, pH and temperature not specified in the publication) [Gao 2010a]; 5 mM for Creatine (hybrid form consisting of muscle and brain creatine kinase isoforms, pH and temperature not specified in the publication) [Gao 2010a]; 6.2 mM for Creatine (wild-type hMMCK, pH and temperature not specified in the publication) [Gao 2010a]; 0.62 mM for ATP (25°C, pH not specified in the publication, wild-type) [Gao 2010b]; 0.65 mM for ATP (25°C, pH not specified in the publication, mutant S205A) [Gao 2010b]; 0.73 mM for ATP (25°C, pH not specified in the publication, mutant A267H) [Gao 2010b]; 0.74 mM for ATP (25°C, pH not specified in the publication, mutant K304T) [Gao 2010b]
KM in Homo sapiens: 0.74 mM for ATP (25°C, pH not specified in the publication, mutant L36K) [Gao 2010b]; 0.84 mM for ATP (25°C, pH not specified in the publication, mutant D189A) [Gao 2010b]; 0.91 mM for ATP (25°C, pH not specified in the publication, mutant C146N) [Gao 2010b]; 1.09 mM for ATP (25°C, pH not specified in the publication, mutant E46Q) [Gao 2010b]; 1.24 mM for ATP (25°C, pH not specified in the publication, mutant Q185E) [Gao 2010b]; 1.38 mM for ATP (25°C, pH not specified in the publication, mutant A329S) [Gao 2010b]; 2-3.4 mM for Creatine (25°C, pH not specified in the publication, mutant A329S) [Gao 2010b]; 5.9 mM for Creatine (25°C, pH not specified in the publication, wild-type) [Gao 2010b]; 6.6 mM for Creatine (25°C, pH not specified in the publication, mutant S205A) [Gao 2010b]; 7.1 mM for Creatine (25°C, pH not specified in the publication, mutant L36K) [Gao 2010b]; 8.7 mM for Creatine (25°C, pH not specified in the publication, mutant A267H) [Gao 2010b]; 8.9 mM for Creatine (25°C, pH not specified in the publication, mutant K304T) [Gao 2010b]; 11.1 mM for Creatine (25°C, pH not specified in the publication, mutant Q185E) [Gao 2010b]; 12.9 mM for Creatine (25°C, pH not specified in the publication, mutant C146N) [Gao 2010b]; 14.8 mM for Creatine (25°C, pH not specified in the publication, mutant E46Q) [Gao 2010b]; 20.6 mM for Creatine (25°C, pH not specified in the publication, mutant D189A) [Gao 2010b]; 0.56 mM for ATP (wild type enzyme, at pH 8.0 and 25°C) [Wu 2018]; 0.56 mM for ATP (recombinant wild type enzyme, at 25°C, pH not specified in the publication) [Wu 2018]; 1.14 mM for ATP (recombinant mutant enzyme D326E, at 25°C, pH not specified in the publication) [Wu 2018]; 1.14 mM for ATP (mutant enzyme D326E, at pH 8.0 and 25°C) [Wu 2018]; 1.4 mM for ATP (recombinant mutant enzyme H66R, at 25°C, pH not specified in the publication) [Wu 2018]; 1.4 mM for ATP (mutant enzyme H66R, at pH 8.0 and 25°C) [Wu 2018]; 3.98 mM for ATP (recombinant mutant enzyme D326A, at 25°C, pH not specified in the publication) [Wu 2018]; 3.98 mM for ATP (mutant enzyme D326A, at pH 8.0 and 25°C) [Wu 2018]; 4.98 mM for ATP (recombinant mutant enzyme H66P, at 25°C, pH not specified in the publication) [Wu 2018]; 4.98 mM for ATP (mutant enzyme H66P, at pH 8.0 and 25°C) [Wu 2018]; 8.96 mM for ATP (recombinant mutant enzyme H66P/D326A, at 25°C, pH not specified in the publication) [Wu 2018]; 8.96 mM for ATP (mutant enzyme H66P/D326A, at pH 8.0 and 25°C) [Wu 2018]
KM in Homo sapiens: 9.15 mM for Creatine (wild type enzyme, at pH 8.0 and 25°C) [Wu 2018]; 9.15 mM for Creatine (recombinant wild type enzyme, at 25°C, pH not specified in the publication) [Wu 2018]; 19.28 mM for Creatine (recombinant mutant enzyme D326E, at 25°C, pH not specified in the publication) [Wu 2018]; 19.28 mM for Creatine (mutant enzyme D326E, at pH 8.0 and 25°C) [Wu 2018]; 24.11 mM for Creatine (recombinant mutant enzyme H66R, at 25°C, pH not specified in the publication) [Wu 2018]; 24.11 mM for Creatine (mutant enzyme H66R, at pH 8.0 and 25°C) [Wu 2018]; 79.88 mM for Creatine (recombinant mutant enzyme D326A, at 25°C, pH not specified in the publication) [Wu 2018]; 79.88 mM for Creatine (mutant enzyme D326A, at pH 8.0 and 25°C) [Wu 2018]; 87.12 mM for Creatine (recombinant mutant enzyme H66P, at 25°C, pH not specified in the publication) [Wu 2018]; 87.12 mM for Creatine (mutant enzyme H66P, at pH 8.0 and 25°C) [Wu 2018]; 156.44 mM for Creatine (recombinant mutant enzyme H66P/D326A, at 25°C, pH not specified in the publication) [Wu 2018]; 156.44 mM for Creatine (mutant enzyme H66P/D326A, at pH 8.0 and 25°C) [Wu 2018]
kcat in Homo sapiens: 0.55 s-1 for N-ethylglycocyamine (pH 9.0, 30°C, recombinant mutant I69L) [Novak 2004]; 1.5 s-1 for cyclocreatine (pH 9.0, 30°C, recombinant mutant I69L) [Novak 2004]; 4.2 s-1 for Creatine (pH 9.0, 30°C, recombinant mutant I69A) [Novak 2004]; 4.3 s-1 for N-ethylglycocyamine (pH 9.0, 30°C, recombinant mutant V325A) [Novak 2004]; 4.4 s-1 for cyclocreatine (pH 9.0, 30°C, recombinant mutant I69V) [Novak 2004]; 12 s-1 for N-ethylglycocyamine (pH 9.0, 30°C, recombinant mutant I69V) [Novak 2004]; 14.5 s-1 for N-ethylglycocyamine (pH 9.0, 30°C, recombinant wild-type enzyme) [Novak 2004]; 15.4 s-1 for Creatine (pH 9.0, 30°C, recombinant mutant V325A) [Novak 2004]; 18 s-1 for cyclocreatine (pH 9.0, 30°C, recombinant mutant V325A) [Novak 2004]; 35.2 s-1 for cyclocreatine (pH 9.0, 30°C, recombinant wild-type enzyme) [Novak 2004]; 45 s-1 for Creatine (pH 9.0, 30°C, recombinant mutant I69L) [Novak 2004]; 82.7 s-1 for Creatine (pH 9.0, 30°C, recombinant mutant I69V) [Novak 2004]; 85.3 s-1 for Creatine (pH 9.0, 30°C, recombinant wild-type enzyme) [Novak 2004]; 51.7 s-1 for ATP (pH 8.0, ubiquitous mitochondrial isozyme) [McLeish 2005]; 51.7 s-1 for Creatine (pH 8.0, ubiquitous mitochondrial isozyme) [McLeish 2005]; 75 s-1 for ATP (pH 8.0, ubiquitous mitochondrial isozyme) [McLeish 2005]; 75 s-1 for Creatine (pH 8.0, ubiquitous mitochondrial isozyme) [McLeish 2005]; 78.3 s-1 for ADP (pH 7.0, ubiquitous mitochondrial isozyme) [McLeish 2005]; 78.3 s-1 for phosphocreatine (pH 7.0, ubiquitous mitochondrial isozyme) [McLeish 2005]; 90 s-1 for ADP (pH 7.0, ubiquitous mitochondrial isozyme) [McLeish 2005]; 90 s-1 for phosphocreatine (pH 7.0, ubiquitous mitochondrial isozyme) [McLeish 2005]; 153.5 s-1 for ATP (pH 9.0, muscle-type cytosolic isozyme) [McLeish 2005]; 153.5 s-1 for Creatine (pH 9.0, muscle-type cytosolic isozyme) [McLeish 2005]; 215 s-1 for ATP (pH 9.0, brain-type cytosolic isozyme) [McLeish 2005]; 215 s-1 for Creatine (pH 9.0, brain-type cytosolic isozyme) [McLeish 2005]; 350 s-1 for ADP (pH 7.0, brain-type cytosolic isozyme) [McLeish 2005]; 350 s-1 for phosphocreatine (pH 7.0, brain-type cytosolic isozyme) [McLeish 2005]; 483.3 s-1 for ADP (pH 7.0, muscle-type cytosolic isozyme) [McLeish 2005]; 483.3 s-1 for phosphocreatine (pH 7.0, muscle-type cytosolic isozyme) [McLeish 2005]; 76 s-1 for ATP (isoform II isolated after expression in Escherichia coli, pH 8.0, 30°C) [Wang 2006b]; 88 s-1 for ATP (isoform IV isolated after expression in Escherichia coli, pH 8.0, 30°C) [Wang 2006b]
kcat in Homo sapiens: 115 s-1 for ATP (isoform III isolated after expression in Escherichia coli, pH 8.0, 30°C) [Wang 2006b]; 143 s-1 for ATP (wild-type, pH 8.0, 30°C) [Wang 2006b]; 155 s-1 for ATP (isoform I isolated after expression in Escherichia coli, pH 8.0, 30°C) [Wang 2006b]; 138 s-1 for Creatine (co-substrate: ATP, wild-type hMMCK, pH and temperature not specified in the publication) [Gao 2010a]; 238 s-1 for Creatine (co-substrate: ATP, hybrid form consisting of muscle and brain creatine kinase isoforms, pH and temperature not specified in the publication) [Gao 2010a]; 417 s-1 for Creatine (co-substrate: ATP, wild-type hBBCK, pH and temperature not specified in the publication) [Gao 2010a]; 106 s-1 for Creatine (co-substrate: ATP, 25°C, pH not specified in the publication, mutant Q185E) [Gao 2010b]; 112 s-1 for Creatine (co-substrate: ATP, 25°C, pH not specified in the publication, mutant A329S) [Gao 2010b]; 115 s-1 for Creatine (co-substrate: ATP, 25°C, pH not specified in the publication, mutant E46Q) [Gao 2010b]; 117 s-1 for Creatine (co-substrate: ATP, 25°C, pH not specified in the publication, mutant D189A) [Gao 2010b]; 122 s-1 for Creatine (co-substrate: ATP, 25°C, pH not specified in the publication, mutant K304T) [Gao 2010b]; 170 s-1 for Creatine (co-substrate: ATP, 25°C, pH not specified in the publication, wild-type) [Gao 2010b]; 173 s-1 for Creatine (co-substrate: ATP, 25°C, pH not specified in the publication, mutant C146N) [Gao 2010b]; 175 s-1 for Creatine (co-substrate: ATP, 25°C, pH not specified in the publication, mutant L36K) [Gao 2010b]; 178 s-1 for Creatine (co-substrate: ATP, 25°C, pH not specified in the publication, mutant S205A) [Gao 2010b]; 196 s-1 for Creatine (co-substrate: ATP, 25°C, pH not specified in the publication, mutant A267H) [Gao 2010b]; 28.99 s-1 for ATP (recombinant mutant enzyme H66P/D326A, at 25°C, pH not specified in the publication) [Wu 2018]; 28.99 s-1 for Creatine (recombinant mutant enzyme H66P/D326A, at 25°C, pH not specified in the publication) [Wu 2018]; 28.99 s-1 for Creatine (mutant enzyme H66P/D326A, at pH 8.0 and 25°C) [Wu 2018]; 62.15 s-1 for ATP (recombinant mutant enzyme H66P, at 25°C, pH not specified in the publication) [Wu 2018]; 62.15 s-1 for Creatine (recombinant mutant enzyme H66P, at 25°C, pH not specified in the publication) [Wu 2018]; 62.15 s-1 for Creatine (mutant enzyme H66P, at pH 8.0 and 25°C) [Wu 2018]; 67.78 s-1 for ATP (recombinant mutant enzyme D326A, at 25°C, pH not specified in the publication) [Wu 2018]
kcat in Homo sapiens: 67.78 s-1 for Creatine (recombinant mutant enzyme D326A, at 25°C, pH not specified in the publication) [Wu 2018]; 67.78 s-1 for Creatine (mutant enzyme D326A, at pH 8.0 and 25°C) [Wu 2018]; 136.21 s-1 for ATP (recombinant mutant enzyme H66R, at 25°C, pH not specified in the publication) [Wu 2018]; 136.21 s-1 for Creatine (recombinant mutant enzyme H66R, at 25°C, pH not specified in the publication) [Wu 2018]; 136.21 s-1 for Creatine (mutant enzyme H66R, at pH 8.0 and 25°C) [Wu 2018]; 157.66 s-1 for ATP (recombinant mutant enzyme D326E, at 25°C, pH not specified in the publication) [Wu 2018]; 157.66 s-1 for Creatine (recombinant mutant enzyme D326E, at 25°C, pH not specified in the publication) [Wu 2018]; 157.66 s-1 for Creatine (mutant enzyme D326E, at pH 8.0 and 25°C) [Wu 2018]; 177.66 s-1 for Creatine (wild type enzyme, at pH 8.0 and 25°C) [Wu 2018]; 177.66 s-1 for ATP (recombinant wild type enzyme, at 25°C, pH not specified in the publication) [Wu 2018]; 177.66 s-1 for Creatine (recombinant wild type enzyme, at 25°C, pH not specified in the publication) [Wu 2018]
Specific activity in Homo sapiens: 410 µmol/min/mg (30°C) [Grace 1983]; 15 µmol/min/mg (synthesis of phosphocreatine) [Blum 1983]; 49.5 µmol/min/mg (synthesis of ATP) [Blum 1983]; assay method [Roberts 1982]; substrate specificities of recombinant wild-type and mutant enzymes [Novak 2004]; 52 µmol/min/mg (mutant D54G) [Feng 2007]; 52 µmol/min/mg (mutant enzyme D54G) [Feng 2007]; 245.5 µmol/min/mg (wild-type enzyme) [Feng 2007]; 246 µmol/min/mg (wild-type) [Feng 2007]
Function in Homo sapiens: physiological function (sarcomeric mitochondrial creatine kinase (sMiCK) interacts with NCX1IL (sodium-calcium exchanger). In addition to sMiCK, cytoplasmic muscle-type creatine kinase (CKM) is also able to interact with NCX1 in mammalian cells. Sarcomeric mitochondrial creatine kinase (sMiCK) and cytoplasmic muscle-type CK (CKM) are able to produce a recovery in the decreased NCX1 activity that is lost under energy-compromised conditions) [Yang 2010]; malfunction (downregulation of brain-type creatine kinase in brains of Huntington's disease patients. Huntington's disease is a hereditary neurodegenerative disorder caused by a CAG repeat expansion in the huntingtin (HTT) gene) [Lin 2013]; physiological function (brain-type creatine kinase is an enzyme involved in energy homeostasis via the phosphocreatine-creatine kinase system, the CK system plays a critical role in energy homeostasis and ATP distribution) [Lin 2013]; formation of the disulfide bond between the C74 and the C146 residues in the oxidized form [Feng 2013]; physiological function (creatine kinase inhibits ADP-induced platelet aggregation. Inter-individual differences in plasma creatine kinase activity modulate the bleeding risk. Proposed mode of action of creatine kinase in main inhibitory pathways of platelet activation and the potential role of plasma creatine kinase herein, overview. The enzyme might attenuate platelet activation through scavenging plasma ADP as a binding protein, or via its catalytic activity converting ADP to ATP, leading to a reduced activation of the P2Y12 ADP receptor and attenuated platelet aggregation) [Horjus 2014]

References:
[Wyss 1992] Wyss, M.; Smeitink, J.; Wevers, R.A.; Wallimann, T. Mitochondrial creatine kinase: a key enzyme of aerobic energy metabolism (1992), Biochim. Biophys. Acta, 1102, 119-166.
[Vaidya 1984] Vaidya, H.; Dietzler, D.N.; Leykam, J.F.; Ladenson, J.H. Purification of five creatine kinase-MM variants from human heart and skeletal muscle (1984), Biochim. Biophys. Acta, 790, 230-237.
[Grace 1983] Grace, A.M.; Perryman, M.B.; Roberts, R. Purification and characterization of human mitochondrial creatine kinase. A single enzyme form (1983), J. Biol. Chem., 258, 15346-15354.
[Blum 1983] Blum, H.E.; Deus, B.; Gerok, W. Mitochondrial creatine kinase from human heart muscle: purification and characterization of the crystallized isoenzyme (1983), J. Biochem., 94, 1247-1257.
[Gerhardt 1983] Gerhardt, W. Creatine kinase (1983), Methods Enzym. Anal. ,3rd Ed. (Bergmeyer,H. U. ,ed. ), 3, 508-510.
[Roberts 1982] Roberts, R. Purification of human and canine creatine kinase isozymes (1982), Methods Enzymol., 90, 185-195.
[Witteveen 1974] Witteveen, S.A.G.J.; Sobel, B.E.; DeLuca, M. Kinetic properties of the isoenzymes of human creatine phosphokinase (1974), Proc. Natl. Acad. Sci. USA, 71, 1384-1387.
[Keutel 1972] Keutel, H.J.; Okabe, K.; Jacobs, H.K.; Ziter, F.; Maland, L.; Kuby, S.A. Studies on adenosine triphosphate transphosphorylases. XI. Isolation of the crystalline adenosine triphosphate-creatine transphosphorylases from the muscle and brain of man, calf, and rabbit; and a preparation of their enzymatically active hybrids (1972), Arch. Biochem. Biophys., 150, 648-678.
[Schneider 1988] Schneider, C.; Stull, G.A.; Apple, F.S. Kinetic characterization of human heart and skeletal muscle CK isoenzymes (1988), Enzyme, 39, 220-226.
[Walterscheid-Muller 1997] Walterscheid-Muller, U.; Braun, S.; Salvenmoser, W.; Meffert, G.; Dapunt, O.; Gnaiger, E.; Zierz, S.; Margreiter, R.; Wyss, M. Purification and characterization of human sarcomeric mitochondrial creatine kinase (1997), J. Mol. Cell. Cardiol., 29, 921-927.
[Schlattner 2000] Schlattner, U.; Eder, M.; Dolder, M.; Khuchua, Z.A.; Strauss, A.W.; Wallimann, T. Divergent enzyme kinetics and structural properties of the two human mitochondrial creatine kinase isoenzymes (2000), Biol. Chem., 381, 1063-1070.
[Kanemitsu 2000] Kanemitsu, F.; Mizushima, J.; Kageoka, T.; Okigaki, T.; Taketa, K.; Kira, S. Characterization of two types of mitochondrial creatine kinase isolated from normal human cardiac muscle and brain tissue (2000), Electrophoresis, 21, 266-270.
[Mourad-Terzian 2000] Mourad-Terzian, T.; Steghens, J.P.; Min, K.L.; Collombel, C.; Bozon, D. Creatine kinase isoenzymes specificities: histidine 65 in human CK-BB, a role in protein stability, not in catalysis (2000), FEBS Lett., 475, 22-26.
[Eder 2000] Eder, M.; Fritz-Wolf, K.; Kabsch, W.; Wallimann, T.; Schlattner, U. Crystal structure of human ubiquitous mitochondrial creatine kinase (2000), Proteins, 39, 216-225.
[Tang 1999] Tang, L.; Zhou, H.M.; Lin, Z.J. Crystallization and preliminary X-ray analysis of human muscle creatine kinase (1999), Acta Crystallogr. Sect. D, 55, 669-670.
[Novak 2004] Novak, W.R.P.; Wang, P.F.; McLeish, M.J.; Kenyon, G.L.; Babbitt, P.C. Isoleucine 69 and valine 325 form a specificity pocket in human muscle creatine kinase (2004), Biochemistry, 43, 13766-13774.
[McLeish 2005] McLeish, M.; Kenyon, G. Relating structure to mechanism in creatine kinase (2005), Crit. Rev. Biochem. Mol. Biol., 40, 1-20.
[Kanemitsu 2003] Kanemitsu, F.; Kageoka, T.; Kira, S. Mitochondrial creatine kinase with atypical pI values detected in serum of a patient with ovarian hepatoid yolk sac tumor (2003), J. Chromatogr. B, 783, 191-197.
[Hahn 2003] Hahn, H.S.; Park, Y.D.; Lee, J.R.; Park, K.H.; Kim, T.J.; Yang, J.M.; Hahn, M.J. Aggregation and folding of recombinant human creatine kinase (2003), J. Protein Chem., 22, 563-570.
[Wang 2006a] Wang, P.F.; Flynn, A.J.; Naor, M.M.; Jensen, J.H.; Cui, G.; Merz, K.M.; Kenyon, G.L.; McLeish, M.J. Exploring the role of the active site cysteine in human muscle creatine kinase (2006), Biochemistry, 45, 11464-11472.
[Eliuk 2007] Eliuk, S.M.; Renfrow, M.B.; Shonsey, E.M.; Barnes, S.; Kim, H. Active site modifications of the brain isoform of creatine kinase by 4-hydroxy-2-nonenal correlate with reduced enzyme activity: mapping of modified sites by Fourier transform-ion cyclotron resonance mass spectrometry (2007), Chem. Res. Toxicol., 20, 1260-1268.
[Feng 2007] Feng, S.; Zhao, T.J.; Zhou, H.M.; Yan, Y.B. Effects of the single point genetic mutation D54G on muscle creatine kinase activity, structure and stability (2007), Int. J. Biochem. Cell Biol., 39, 392-401.
[Wang 2006b] Wang, P.F.; Kenyon, G.L.; McLeish, M.J. Heterogeneity of Escherichia coli-expressed human muscle creatine kinase (2006), IUBMB Life, 58, 421-428.
[Barschak 2006] Barschak, A.G.; Ferreira, G.D.; Andre, K.R.; Schuck, P.F.; Viegas, C.M.; Tonin, A.; Filho, C.S.; Wyse, A.T.; Wannmacher, C.M.; Vargas, C.R.; Wajner, M. Inhibition of the electron transport chain and creatine kinase activity by ethylmalonic acid in human skeletal muscle (2006), Metab. Brain Dis., 21, 11-19.
[Buerklen 2007] Buerklen, T.S.; Hirschy, A.; Wallimann, T. Brain-type creatine kinase BB-CK interacts with the Golgi matrix protein GM130 in early prophase (2007), Mol. Cell. Biochem., 297, 53-64.
[Lenz 2007] Lenz, H.; Schmidt, M.; Welge, V.; Kueper, T.; Schlattner, U.; Wallimann, T.; Elsaesser, H.P.; Wittern, K.P.; Wenck, H.; Staeb, F.; Blatt, T. Inhibition of cytosolic and mitochondrial creatine kinase by siRNA in HaCaT- and HeLaS3-cells affects cell viability and mitochondrial morphology (2007), Mol. Cell. Biochem., 306, 153-162.
[Gruberg 2008] Gruberg, L.; Sudarsky, D.; Kerner, A.; Hammerman, H.; Kapeliovich, M.; Beyar, R. Troponin-positive, CK-MB-negative acute myocardial infarction: clinical, electrocardiographic and angiographic characteristics (2008), J. Invasive Cardiol., 20, 125-128.
[Bong 2008] Bong, S.M.; Moon, J.H.; Jang, E.H.; Lee, K.S.; Chi, Y.M. Overexpression, purification, and preliminary X-ray crystallographic analysis of human brain-type creatine kinase (2008), J. Microbiol. Biotechnol., 18, 295-298.
[Illa 2007] Illa, I.; De Luna, N.; Dominguez-Perles, R.; Rojas-Garcia, R.; Paradas, C.; Palmer, J.; Marquez, C.; Gallano, P.; Gallardo, E. Symptomatic dysferlin gene mutation carriers: characterization of two cases (2007), Neurology, 68, 1284-1289.
[Vissing 2008] Vissing, K.; Overgaard, K.; Nedergaard, A.; Fredsted, A.; Schjerling, P. Effects of concentric and repeated eccentric exercise on muscle damage and calpain-calpastatin gene expression in human skeletal muscle (2008), Eur. J. Appl. Physiol., 103, 323-332.
[Lue 2010] Lue, Z.R.; Oh, S.H.; Zhou, S.S.; Zou, H.C.; Park, D.; Park, S.J.; Zhou, H.W.; Bhak, J.; Park, Y.D.; Zou, F. Structural analysis and inhibitory Kinetics of brain type creatine kinase by sodium dodecyl sulfate (2010), Appl. Biochem. Biotechnol., 160, 831-842.
[Fan 2013] Fan, Y.Q.; Liu, H.J.; Li, C.; Luan, Y.S.; Yang, J.M.; Wang, Y.L. Inactivation of recombinant human brain-type creatine kinase during denaturation by guanidine hydrochloride in a macromolecular crowding system (2013), Appl. Biochem. Biotechnol., 169, 268-280.
[Arnold 2012] Arnold, H.; Wienker, T.; Hoffmann, M.; Scheuerbrandt, G.; Kemp, K.; Bugert, P. High levels of brain-type creatine kinase activity in human platelets and leukocytes: A genetic anomaly with autosomal dominant inheritance (2012), Blood Cells Mol. Dis., 48, 62-67.
[Gao 2010a] Gao, Y.S.; Zhao, T.J.; Chen, Z.; Li, C.; Wang, Y.; Yan, Y.B.; Zhou, H.M. Isoenzyme-specific thermostability of human cytosolic creatine kinase (2010), Int. J. Biol. Macromol., 47, 27-32.
[Gao 2010b] Gao, Y.S.; Wang, Y.; Li, C.; Chen, Z.; Yan, Y.B.; Zhou, H.M. Dissecting the key residues crucial for the species-specific thermostability of muscle-type creatine kinase (2010), Int. J. Biol. Macromol., 47, 366-370.
[Yang 2010] Yang, Y.C.; Fann, M.J.; Chang, W.H.; Tai, L.H.; Jiang, J.H.; Kao, L.S. Regulation of sodium-calcium exchanger activity by creatine kinase under energy-compromised conditions (2010), J. Biol. Chem., 285, 28275-28285.
[Lin 2013] Lin, Y.S.; Cheng, T.H.; Chang, C.P.; Chen, H.M.; Chern, Y. Enhancement of brain-type creatine kinase activity ameliorates neuronal deficits in Huntingtons disease (2013), Biochim. Biophys. Acta, 1832, 742-753.
[Feng 2013] Feng, S.; Gong, Y.; Adilijiang, G.; Deng, H. Effects of the Fc-III tag on activity and stability of green fluorescent protein and human muscle creatine kinase (2013), Protein Sci., 22, 1008-1015.
[Horjus 2014] Horjus, D.L.; Nieuwland, R.; Boateng, K.B.; Schaap, M.C.; van Montfrans, G.A.; Clark, J.F.; Sturk, A.; Brewster, L.M. Creatine kinase inhibits ADP-induced platelet aggregation (2014), Sci. Rep., 4, 6551.
[Banihani 2020] Banihani, S.A.; Khasawneh, F.H. Effect of lansoprazole on DNA integrity of human spermatozoa and activity of seminal creatine kinase (2020), Andrologia, 52, e13564 .
[Zou 2017] Zou, L.; Su, W.; Wang, M.; Huang, W.; Zhao, H.; Zhang, E.; Jin, J.; Xu, H.; Xiao, F. Characterization of a functional recombinant human creatine kinase-MB isoenzyme prepared by tandem affinity purification from Escherichia coli (2017), Appl. Microbiol. Biotechnol., 101, 5639-5644 .
[Cheng 2020] Cheng, Y.; Li, R.; Lin, Z.; Chen, F.; Dai, J.; Zhu, Z.; Chen, L.; Zhao, Y. Structure-activity relationship analysis of dammarane-type natural products as muscle-type creatine kinase activators (2020), Bioorg. Med. Chem. Lett., 30, 127364 .
[Wu 2018] Wu, Q.Y.; Wei, F.; Zhu, Y.Y.; Tong, Y.X.; Cao, J.; Zhou, P.; Li, Z.Y.; Zeng, L.Y.; Li, F.; Wang, X.Y.; Xu, K.L. Roles of amino acid residues H66 and D326 in the creatine kinase activity and structural stability (2018), Int. J. Biol. Macromol., 107, 512-520 .
[Clarke 2019] Clarke, W.T.; Peterzan, M.A.; Rayner, J.J.; Sayeed, R.A.; Petrou, M.; Krasopoulos, G.; Lake, H.A.; Raman, B.; Watson, W.D.; Cox, P.; Hundertmark, M.J.; Apps, A.P.; Lygate, C.A.; Neubauer, S.; Rider, O.J.; Rodgers, C.T. Localized rest and stress human cardiac creatine kinase reaction kinetics at 3T (2019), NMR Biomed., 32, e4085 .